ganglioside, GD1a
Canis lupus familiaris, Comparative Toxicogenomics Database, MeSH C021298

Interactions in context:
- ganglioside, GD1a inhibits the reaction [mastoparan results in increased activity of and affects the localization of GNAQ protein] (PMID 21671308)
- ganglioside, GD1a inhibits the reaction [Wasp Venoms results in increased activity of and affects the localization of GNAQ protein] (PMID 21671308)
- ganglioside, GD1a inhibits the reaction [mastoparan results in increased secretion of HEXB protein] (PMID 21671308)
